CHRNA7 nAChR activity in synaptic transmission involved in micturition. (Rat)
Organism: Rattus norvegicus
Type: Gene Ontology causal activity model

Activities:
1. acetylcholine-gated monoatomic cation-selective channel activity, enabled by Chrna7 [direct assay: PMID 22250215]
   calcium(2+) (located in endoplasmic reticulum) => calcium(2+) (located in cytoplasm) [PMID 22250215]
   occurs in: endoplasmic reticulum membrane (part of urothelial cell) [PMID 22250215]
   part of: acetylcholine receptor signaling pathway (part of synaptic transmission involved in micturition) [PMID 22250215]
   small-molecule activator (+): choline

Gene products: Chrna7